Fastkd3: innate immunity interactions
Curated in InnateDB. Organism: Mus musculus.

Fastkd3 interacts with Irf8 (physical association; Fastkd3 dna). chromatin immunoprecipitation array, macrophage, ascites, PMID 21731497